GUANOSINE_DIPHOSPHATE_FUCOSE (cpd27127) in ModelSEED biochemistry

formula C16H23N5O15P2, charge -2, mass 589.0; SMILES C[C@@H]1OC(OP(=O)([O-])OP(=O)([O-])OC[C@H]2O[C@@H](n3cnc4c(=O)[nH]c(N)nc43)[C@H](O)[C@@H]2O)[C@@H](O)[C@H](O)[C@@H]1O; InChIKey LQEBEXMHBLQMDB-QIXZNPMTSA-L

MetaCyc GUANOSINE_DIPHOSPHATE_FUCOSE

Formed in:
- GTP + H+ + L-Fucose 1-phosphate <=> PPi + GUANOSINE_DIPHOSPHATE_FUCOSE (rxn17707, EC 2.7.7.30)
- NADPH + H+ + GDP-4-keto-6-L-deoxygalactose <=> NADP + GUANOSINE_DIPHOSPHATE_FUCOSE (rxn19696, EC 1.-.-.-)
Consumed in:
- NADP + GUANOSINE_DIPHOSPHATE_FUCOSE <=> NADPH + H+ + GDP-4-dehydro-D-rhamnose (rxn16880, EC 1.1.1.271)
- 1,3-beta-D-Galactosyl-N-acetyl-D-glucosaminyl-R + GUANOSINE_DIPHOSPHATE_FUCOSE <=> GDP + H+ + 1,3-beta-D-Galactosyl-(alpha-1,4-L-fucosyl)-N-acetyl-D-glucosaminyl- R (rxn17610, EC 2.4.1.65)
- GUANOSINE_DIPHOSPHATE_FUCOSE + Lactotetraosylceramides <=> GDP + H+ + III2-a-Fucosyllactotetraosylceramides (rxn19748, EC 2.4.1.69)
- B-D-Gal-14-B-D-NAcGln-Glglycopeptides + GUANOSINE_DIPHOSPHATE_FUCOSE <=> GDP + H+ + CPD-8594 (rxn19749, EC 2.4.1.152)
- GUANOSINE_DIPHOSPHATE_FUCOSE + Xyloglucans-Galactose-23 <=> GDP + H+ + XLFG-Xyloglucans (rxn25589, EC 2.4.1.-)
- GUANOSINE_DIPHOSPHATE_FUCOSE + GnGn-GP <=> GDP + 2 H+ + N(4)-{N-acetyl-beta-D-glucosaminyl-(1,2)-alpha-D-mannosyl-(1,3)-[N-acetyl-beta-D-glucosaminyl-(1,2)-alpha-D-mannosyl-(1,6)]-beta-D-mannosyl-(1,4)-N-acetyl-beta-D-glucosaminyl-(1,4)-[alpha-L-fucosyl-(1,3)]-N-acetyl-beta-D-glucosaminyl}asparagine (rxn27514, EC 2.4.1.214, 2.4.1.214-)
- UDP-galactose + UDPglucuronate + GUANOSINE_DIPHOSPHATE_FUCOSE + UDP-GLUCOSE <=> colanic acid (rxn28712)
- beta-D-Galactosyl-R + GUANOSINE_DIPHOSPHATE_FUCOSE <=> GDP + H+ + alpha-L-Fucosyl-(1->2)-D-galactosyl-R (rxn38108, EC 2.4.1.69)